# Peroxisome
Organism: Homo sapiens
Source: TopDB, membrane

Members (7):
- ABCD1, ABCD3, PEX11A, PEX11G, PEX14, PEX16, TMEM35A